Regulon: LexA regulon
Organism: Mycobacterium vanbaalenii PYR-1
Source: RegPrecise 3
Regulator type: Transcription factor
Regulation mode: repressor
Size: 11 genes in 7 operons
Method: comparative genomics reconstruction; positions are relative to the first gene's start codon
Biological process: SOS response
Effector: DNA damage
Regulator family: LexA
Regulator locus tag: Mvan_2441
Regulog: LexA - Mycobacteriaceae

Regulated operons:
Operon dnaE2
  Site: TCGAACGCTTGTTCGA at -28 (score 5.6)
  dnaE2 (Mvan_1530): DNA polymerase III alpha subunit (EC 2.7.7.7)
Operon Rv3395c-COG0389
  Site: TCGAACAAAGTTTCGA at -52 (score 4.7)
  Rv3395c (Mvan_1522): Recombinase-like hypothetical protein
  COG0389 (Mvan_1523): DNA polymerase-like protein PA0670
Operon splB
  Site: TCGAACGTATGTTCGC at -23 (score 5.1)
  splB (Mvan_2599): DNA repair photolyase
Operon recA-recX
  Site: TCGAACACCTGTTCGT at -121 (score 5.2)
  recA (Mvan_2420): Recombinase A
  recX (Mvan_2421): Regulatory protein RecX
Operon alkB
  Site: TCGAACGCCTGTGCGA at -29 (score 5.3)
  alkB (Mvan_4812): DNA repair system specific for alkylated DNA
Operon lexA
  Sites: TCGATCAGGTGTTCGA at -183 (score 5.4); TAGAACACGTGATCGA at -163 (score 5); TCGAACACATGTTTGA at -48 (score 5.6)
  lexA (Mvan_2441): SOS-response repressor and protease LexA (EC 3.4.21.88)
Operon ruvC-ruvA-ruvB
  Site: TCGAACAGATGTTCTG at -34 (score 5.1)
  ruvC (Mvan_2573): Crossover junction endodeoxyribonuclease RuvC (EC 3.1.22.4)
  ruvA (Mvan_2574): Holliday junction DNA helicase RuvA
  ruvB (Mvan_2575): Holliday junction DNA helicase RuvB
